TBX20: pathway-derived functional interactions
Reactome functional interaction network. Organism: Homo sapiens.

TBX20 is acted on by [expression control] CTBP2, EP300, SUZ12.
TBX20 is functionally linked, without direction, to [same complex, shared input] GATA4, ISL1, LDB1, MEF2C, NKX2-5, SMAD1, SMAD4.
TBX20 is functionally linked, without direction, to [same reaction] MESP1.